Them7 (MGI:MGI:1921338)
Organism: Mus musculus
Type: Gene Ontology causal activity model

Annotated activities:
- Them7 has no recorded biological process [GO_REF:0000015]
Other statements:
- Them7 (located in mitochondrion (part of brain)) [PMID 14651853]
- Them7 (located in mitochondrion (part of heart)) [PMID 14651853]
- Them7 (located in mitochondrion (part of liver)) [PMID 14651853]
- Them7 (located in mitochondrion (part of metanephros)) [PMID 14651853]
- Them7 (located in mitochondrion) [PMID 18614015]